4-((methylnitrosoamino)-1-(3-pyridyl)but-1-yl)beta-omega-glucosiduronic acid
organism not stated, Comparative Toxicogenomics Database, MeSH C099564

Interactions in context:
- UGT2B10 protein results in increased chemical synthesis of 4-((methylnitrosoamino)-1-(3-pyridyl)but-1-yl)beta-omega-glucosiduronic acid (PMID 26452127)
